Network: HCMV US28 to GNAI-AC-PKA signaling pathway
KEGG network element N00404, Homo sapiens
Type: Pathogen

Definition:
US28 -> (GNAI,GNAO)

Steps:
Step 1: US28 activates (GNAI,GNAO) (GNAI1, GNAI2, GNAI3, GNAO1).

Perturbants:
- K22781 (US28)  US28; HCMV envelope protein US28

Genes:
- GNAI1; G protein subunit alpha i1 (GeneID 2770)
- GNAI2; G protein subunit alpha i2 (GeneID 2771)
- GNAI3; G protein subunit alpha i3 (GeneID 2773)
- GNAO1; G protein subunit alpha o1 (GeneID 2775)

Network maps:
- Chemokine signaling (nt06533)
- Human cytomegalovirus (HCMV) (nt06167)

Pathways:
- Human cytomegalovirus infection (hsa05163)

Diseases:
- Cytomegalovirus infection (H00368)

References:
- Couty JP and Gershengorn MC. G-protein-coupled receptors encoded by human herpesviruses. Trends Pharmacol Sci 26:405-11 (2005) doi:10.1016/j.tips.2005.06.004
- Lee S et al. US28, a Virally-Encoded GPCR as an Antiviral Target for Human Cytomegalovirus Infection. Biomol Ther (Seoul) 25:69-79 (2017) doi:10.4062/biomolther.2016.208
